Drug group: Gilteritinib
KEGG drug group DG01948

Members:
- D10709  Gilteritinib (USAN/INN)
- D10800  Gilteritinib fumarate (JAN/USAN)  <JP/US>

Comment:
- ATC code: L01XE54
